Reaction: O2 + Aromatic primary alcohol <-> H2O2 + Aromatic aldehyde (SABIO-RK)
KEGG Reaction: R01491